Caption: Schematic diagram illustrating the effects induced by expression of R321X in HEK293 cells. ER mis‐localization of R321X elicits the ER stress response leading to: (i) activation of the PERK‐CHOP signalling pathway leading to apoptosis; (ii) ER abnormal Ca2+ handling leading to impaired cytosolic and nuclear Ca2+signalling which in turn might impact Ca2+‐mediated process such as gene regulation and contraction in cardiac cells.
Paper: The expression of Lamin A mutant R321X leads to endoplasmic reticulum stress with aberrant Ca2+ handling. Monica Carmosino, et al. J Cell Mol Med. 2016 Nov;20(11):2194-2207. PMC5082401, F9
Pathway figure: Schematic diagram illustrating the effects induced by expression of R321X in HEK293 cells
